Glucose transport in Arabidopsis thaliana
Subsystem of OptFlux repository model AraGEM, a genome-scale metabolic model of Arabidopsis thaliana. It holds 1 reaction and 1 gene.

1. Ex13
   alpha-D-Glucose_c [cytosol] → Glucose_ext [external]
   Genes: AT5G18880 Closed in the default model.